# Aminosalicylate sodium anhydrous
KEGG compound C08055
Also called: Sodium p-aminosalicylate

Properties
  Formula: C7H6NO3. Na
  Exact mass: 175.0245
  Mol weight: 175.12

Cross-references
  CAS: 133-10-8
  PubChem: 10255
  NIKKAJI: J811G
